Organism: Homo sapiens

Receptors in cell-cell communication lists:
- ADAM15 (Disintegrin and metalloproteinase domain-containing protein 15): listed by Cellinker (via LIANA), HPMR (via LIANA); most lists have ligand and receptor the other way round
- ADAM17 (Disintegrin and metalloproteinase domain-containing protein 17): listed by Cellinker (via LIANA); most lists have ligand and receptor the other way round
- ADAM23 (Disintegrin and metalloproteinase domain-containing protein 23): listed by Cellinker (via LIANA); most lists have ligand and receptor the other way round
- ADGRE5 (Adhesion G protein-coupled receptor E5): listed by ConnectomeDB2025; PMID 15576472
- CD9 (CD9 antigen): listed by Cellinker (via LIANA)
- ENG (Endoglin): listed by Cellinker (via LIANA)

Ligand: ITGA5
Protein name: Integrin alpha-5